Organism: Geobacillus kaustophilus (strain HTA426)

Sub-pathway: D-xylulose 5-phosphate from L-arabinose (bacterial route)
Step 1 of 3: L-arabinose isomerase, gene araA (GK1904), UniProt Q5KYP7, EC 5.3.1.4
  beta-L-arabinopyranose = L-ribulose [RHEA:14821]
  Cofactors: Mn(2+)
  Function: Catalyzes the conversion of L-arabinose to L-ribulose.
  Evidence for the pathway: by sequence model
Step 2 of 3: Ribulokinase, gene araB (GK1905), UniProt Q5KYP6, EC 2.7.1.16
  D-ribulose + ATP = D-ribulose 5-phosphate + ADP + H(+) [RHEA:17601]
  L-ribulose + ATP = L-ribulose 5-phosphate + ADP + H(+) [RHEA:22072]
  Evidence for the pathway: by sequence model

Pathway: L-arabinose degradation via L-ribulose (carbohydrate degradation) in Geobacillus kaustophilus (strain HTA426).
